# neurotrophin 3
KEGG ortholog K04356
Symbol: NTF3

Pathways:
  MAPK signaling pathway (map04010)
  Ras signaling pathway (map04014)
  PI3K-Akt signaling pathway (map04151)
  Neurotrophin signaling pathway (map04722)

Functional classification:
  KEGG Orthology (KO) > Brite Hierarchies > Protein families: signaling and cellular processes > Cytokines and neuropeptides
  Cytokines and neuropeptides > Cytokines > Growth factors (RTK binding)

Genes in model organisms:
  Homo sapiens (human): NTF3
  Mus musculus (house mouse): Ntf3
  Rattus norvegicus (rat): Ntf3
  Danio rerio (zebrafish): ntf3

References:
  Reichardt LF. Neurotrophin-regulated signalling pathways. Philos Trans R Soc Lond B Biol Sci 361:1545-64 (2006) doi:10.1098/rstb.2006.1894
  Jones KR and Reichardt LF. Molecular cloning of a human gene that is a member of the nerve growth factor family. Proc Natl Acad Sci U S A 87:8060-4 (1990) PMID:2236018
